Pathway figure: Schematic overview of multiple feedback loops in the PI3K pathway
Paper: Biology and therapeutic potential of PI3K signaling in ER+/HER2-negative breast cancer. Xiaoyong Fu, et al. Breast. ;22(0 2):10.1016/j.breast.2013.08.001. PMC3808116, F2
Possible Homo sapiens genes, matched automatically to the figure's text: PDK1, PTEN, IRS1

Caption: Schematic overview of multiple feedback loops in the PI3K pathway. As described in this review, activation of PI3K/AKT signaling is involved in at least three negative feedback loops. (i) Activated mTORC1/S6K1 phosphorylates IRS1, leading to its degradation and subsequently to attenuated IRS1-mediated PI3K and RAS/MEK/MAPK activation. (ii) Activated S6K1 phosphorylates and suppresses mTORC2 activity, resulting in decreased phosphorylation levels of AKT at serine 473, which fails to enhance the catalytic activity of AKT already phosphorylated at threonine 308 by PDK1. (iii) Activated AKT phosphorylates and inactivates FoxO transcription factors resulting in their nuclear exclusion, thus preventing them from transcriptional activation of RTKs such as HER3, IGF1-R, and InsR, which in turn attenuates the input upstream signaling.
